# conserved hypothetical protein (PA2197); also called ycnB

Organism: Pseudomonas aeruginosa PAO1
Location: Cytoplasmic
General function: oxidation-reduction process
Specific function: zinc ion binding, oxidoreductase activity